UDP-4-deoxy-4-formamido-beta-L-arabinose biosynthesis in Edwardsiella ictaluri (strain 93-146)

Class: Nucleotide-sugar biosynthesis

Sub-pathway: UDP-4-deoxy-4-formamido-beta-L-arabinose from UDP-alpha-D-glucuronate
Step 2 of 3: UDP-4-amino-4-deoxy-L-arabinose--oxoglutarate aminotransferase, gene arnB (NT01EI_1413), UniProt C5BDQ4, EC 2.6.1.87
  UDP-4-amino-4-deoxy-beta-L-arabinose + 2-oxoglutarate = UDP-beta-L-threo-pentopyranos-4-ulose + L-glutamate [RHEA:24710]
  Cofactors: pyridoxal 5'-phosphate
  Function: Catalyzes the conversion of UDP-4-keto-arabinose (UDP-Ara4O) to UDP-4-amino-4-deoxy-L-arabinose (UDP-L-Ara4N). The modified arabinose is attached to lipid A and is required for resistance to polymyxin and cationic antimicrobial peptides.
  Evidence for the pathway: by sequence model
